# Diacetylmorphine hydrochloride
KEGG drug D07810
Also called: Diamorphine hydrochloride; Heroin hydrochloride

[Properties]
Formula: C21H23NO5. HCl
Exact mass: 405.1343
Mol weight: 405.87

[Efficacy]
Analgesic, Antitussive, Opioid receptor agonist

[Targets]
OPRM1

[Pathways of the targets]
Neuroactive ligand-receptor interaction (hsa04080)

[Class]
Neuropsychiatric agent
DG01564  Opioid receptor agonist
DG01563  mu-Opioid receptor agonist
Analgesic
DG01984  Opioid analgesics

[Classification]
Anatomical Therapeutic Chemical (ATC) classification > N NERVOUS SYSTEM > N07 OTHER NERVOUS SYSTEM DRUGS > N07B DRUGS USED IN ADDICTIVE DISORDERS > N07BC Drugs used in opioid dependence > N07BC06 Diamorphine
Drug groups > Neuropsychiatric agent > DG01564  Opioid receptor agonist > DG01563  mu-Opioid receptor agonist > DG01003  Diamorphine
Drug groups > Analgesic > DG01984  Opioid analgesics > DG01003  Diamorphine
Target-based classification of drugs > G Protein-coupled receptors > Rhodopsin family > Opioid > OPRM1

[Comment]
Opioid
Active form of prodrug: Morphine
ATC code: N07BC06
Chemical structure group: DG01003

[Cross-references]
CAS: 1502-95-0
PubChem: 96024507
LigandBox: D07810
J-GLOBAL: J281.212F
